Type: protein
Organism: Homo sapiens

Targets:
[this protein] up-regulates the activity of FANCD2 by ubiquitination. PMID 26871286
[this protein] up-regulates PCNA by ubiquitination. PMID 19706603
[this protein] up-regulates the activity of PCNA by ubiquitination at Lys164. PMID 20937699
[this protein] up-regulates the activity of TP53BP1 by ubiquitination at Lys1268. PMID 19228710

Regulator: RAD18
Identifier: Q9NS91
Protein name: E3 ubiquitin-protein ligase RAD18